Pathway figure: Development of liver sinusoidal endothelial cells
Paper: Angiodiversity and organotypic functions of sinusoidal endothelial cells. Philipp-Sebastian Koch, et al. Angiogenesis. 2021 Mar 21 :1-22. PMC7982081, F2

Caption: Development of liver sinusoidal endothelial cells. Multiple source may give rise to liver EC, but a unifying concept of LSEC specification is still missing. a Genetic in vivo studies have shown that hepatoblasts in the septum transversum mesenchyme coordinate LSEC development through the VEGF signaling pathway. b Recent fate mapping studies have indicated a pivotal role of cardiac endothelial progenitor cells in establishing the liver vasculature. Sinus venous-derived NFATC1+ and NPR3- endothelial progenitors may contribute to liver endothelium. c LSEC may also be derived from hemangioblasts and/or erythro-myeloid progenitors
